Left side:
- N(6)-(4-O-phospho-D-erythrulosyl)-L-lysyl-[protein]: GENERIC:15798; reactive part N(6)-(4-O-phospho-D-erythrulosyl)-L-lysine residue (CHEBI:144623)
- H2O [water]: CHEBI:15377; formula H2O, charge 0; SMILES O
Right side:
- N(6)-(D-erythrulosyl)-L-lysyl-[protein]: GENERIC:15794; reactive part N(6)-(D-erythrulosyl)-L-lysine residue (CHEBI:144587)
- phosphate [hydrogenphosphate]: CHEBI:43474; formula HO4P, charge -2; SMILES O=P([O-])([O-])O
Reaction SMILES (left to right): *N[C@@H](CCCC[NH2+]CC(=O)[C@H](O)COP(=O)([O-])[O-])C(*)=O.[H]O[H]>>*N[C@@H](CCCC[NH2+]CC(=O)[C@H](O)CO)C(*)=O.O=P([O-])([O-])O
Status: approved, chemically balanced.

Literature: PMID:15705060

These participants make up RHEA:14933: N(6)-(4-O-phospho-D-erythrulosyl)-L-lysyl-[protein] + H2O = N(6)-(D-erythrulosyl)-L-lysyl-[protein] + phosphate
